D-Tagatose (cpd00589) in ModelSEED biochemistry

formula C6H12O6, charge 0, mass 180.0; SMILES OCC1(O)OC[C@@H](O)[C@H](O)[C@@H]1O; InChIKey LKDRXBCSQODPBY-OEXCPVAWSA-N

Synonyms: (3S,4S,5R)-1,3,4,5,6-pentahydroxyhexan-2-one; keto-D-tagatose; D-tagatopyranose; lyxo-Hexulose; xylo-2-hexulose

KEGG C00795; MetaCyc CPD-24954, D-tagatopyranose, D-tagatose; ChEBI 47693; BiGG tag__D

Formed in:
- NAD + Dulcose <=> NADH + H+ + D-Tagatose (rxn02095, EC 1.1.1.16)
- H+ [outside] + D-Tagatose [outside] <=> H+ [inside] + D-Tagatose [inside] (rxn05689)
- H2O [inside] + ATP [inside] + D-Tagatose [outside] => ADP [inside] + Phosphate [inside] + H+ [inside] + D-Tagatose [inside] (rxn18477, EC 3.6.3.17)
- D-Tagatose [outside] <=> D-Tagatose [inside] (rxn29490)
- D-tagatofuranose <=> D-Tagatose (rxn41316)
- NAD + D-Talitol <=> NADH + H+ + D-Tagatose (rxn44466, EC 1.1.1.407)
- alpha-D-Galactose <=> D-Tagatose (rxn59126)
- beta-D-tagatopyranose <=> D-Tagatose (rxn59987)
Consumed in:
- ATP + D-Tagatose <=> ADP + H+ + D-Tagatose 6-phosphate (rxn02094, EC 2.7.1.101)
- ATP + D-Tagatose <=> ADP + H+ + D-Hexose 6-phosphate (rxn36740, EC 2.7.1.1)
- ATP + D-Tagatose <=> ADP + H+ + keto-D-tagatose 6-phosphate (rxn43320)
- D-Tagatose <=> Sorbose (rxn45222)
- H+ [inside] + D-Tagatose [outside] + PTSH-PHOSPHORYLATED [inside] <=> Protein-Histidines [inside] + alpha-D-tagatopyranose 1-phosphate [inside] (rxn57449)